Procollagen-lysine,2-oxoglutarate 5-dioxygenase 1 (gene PLOD1, UniProt Q02809, HMDBP00460, locus 1p36.22); also called LH1, Lysyl hydroxylase 1

Organism: Homo sapiens
EC: 1.14.11.4
Location: Peripheral membrane protein; Lumenal side; Rough endoplasmic reticulum membrane
General function: Involved in oxidoreductase activity
Specific function: Forms hydroxylysine residues in -Xaa-Lys-Gly- sequences in collagens. These hydroxylysines serve as sites of attachment for carbohydrate units and are essential for the stability of the intermolecular collagen cross-links.
Domains: 2OG-FeII_Oxy (PF03171)

Reactions
L-lysine-[procollagen] + Oxoglutaric acid + Oxygen = (2S,5R)-5-hydroxy-L-lysine-[procollagen] + Succinic acid + CO(2) (experimental data)
Protein lysine + Oxoglutaric acid + Oxygen = Procollagen 5-hydroxy-L-lysine + Succinic acid + Carbon dioxide + Water (experimental data; R03376)

Associated metabolites
5-Hydroxylysine; Fe2+; Ascorbic acid (PMID 6325436, 17100196, 11752352); Oxoglutaric acid; Succinic acid (PMID 17610258); Oxygen; Carbon dioxide; Water; L-Lysine

Pathways
Lysine degradation (map00310)

Gene Ontology
Biological process: response to hypoxia; cellular protein modification process; oxidation-reduction process; epidermis development; extracellular matrix organization; hydroxylysine biosynthetic process
Cellular component: endoplasmic reticulum membrane; rough endoplasmic reticulum membrane
Component: intracellular membrane-bounded organelle; membrane-bounded organelle; organelle; endoplasmic reticulum
Function: procollagen-lysine 5-dioxygenase activity; peptidyl-lysine 5-dioxygenase activity; ion binding; cation binding; metal ion binding; binding; catalytic activity; transition metal ion binding; vitamin binding; oxidoreductase activity; l-ascorbic acid binding; oxidoreductase activity, acting on paired donors, with incorporation or reduction of molecular oxygen, 2-oxoglutarate as one donor, and incorporation of one atom each of oxygen into both donors; oxidoreductase activity, acting on paired donors, with incorporation or reduction of molecular oxygen; iron ion binding
Molecular function: oxidoreductase activity, acting on single donors with incorporation of molecular oxygen, incorporation of two atoms of oxygen; procollagen-lysine 5-dioxygenase activity; L-ascorbic acid binding; iron ion binding; protein homodimerization activity
Process: metabolic process; oxidation reduction

References
PMID 15489334, PMID 16710414, PMID 16959974, PMID 1577494, PMID 7713497, PMID 8621606, PMID 8163671, PMID 9617436, PMID 10686424, PMID 15666309, PMID 15854030, PMID 15979919